uncharacterized protein
KEGG ortholog K09118

## Functional classification
KEGG Orthology (KO) > Not Included in Pathway or Brite > Poorly characterized > Function unknown

## Genes in model organisms
Mycobacterium tuberculosis H37Rv: Rv0064, Rv3193c
Synechocystis sp. PCC 6803: sll1060

## Cross-references
COG: COG1615
